Small RNA 2'-O-methyltransferase (gene HENMT1, UniProt Q5T8I9, HMDBP11779, locus 1p13.3); also called HEN1 methyltransferase homolog 1

Organism: Homo sapiens
EC: 2.1.1.386
Specific function: Methyltransferase that adds a 2'-O-methyl group at the 3'-end of piRNAs, a class of 24 to 30 nucleotide RNAs that are generated by a Dicer-independent mechanism and are primarily derived from transposons and other repeated sequence elements. This probably protects the 3'-end of piRNAs from uridylation activity and subsequent degradation. Stabilization of piRNAs is essential for gametogenesis (By similarity).

Reactions
S-Adenosylmethionine + small RNA = S-Adenosylhomocysteine + small RNA containing a 3'-terminal 2'-O-methylnucleotide (experimental data)

Associated metabolites
S-Adenosylmethionine; S-Adenosylhomocysteine

Gene Ontology
Biological process: piRNA metabolic process; gene silencing by RNA
Cellular component: P granule
Molecular function: RNA methyltransferase activity; O-methyltransferase activity; RNA binding; metal ion binding